# Lpl
Organism: Mus musculus
Protein name: Lipoprotein lipase

Receptors in cell-cell communication lists:
Vldlr (Very low-density lipoprotein receptor): listed by Baccin 2020, Cain 2020, ConnectomeDB2025, LIANA mouse consensus, OmniPath ligrecextra, Skelly 2018; inferred from the human pair; ecm ligand; curators' verdict: correct; PMID 7592875
Gpihbp1 (Glycosylphosphatidylinositol-anchored high density lipoprotein-binding protein 1): listed by Baccin 2020, Cain 2020, ConnectomeDB2025, OmniPath ligrecextra, Skelly 2018; inferred from the human pair; ecm ligand; curators' verdict: correct; PMID 17403372, 30218660, 20124439, 30559189, 31072929
Lrp1 (Prolow-density lipoprotein receptor-related protein 1): listed by Baccin 2020, Cain 2020, ConnectomeDB2025, LIANA mouse consensus, Skelly 2018; inferred from the human pair; ecm ligand; curators' verdict: correct; PMID 1281473, 7510694, 7989348
Lrp2 (Low-density lipoprotein receptor-related protein 2): listed by Baccin 2020, Cain 2020, ConnectomeDB2025, LIANA mouse consensus, Skelly 2018; inferred from the human pair; ecm ligand; curators' verdict: not expressed; PMID 7686151
Sdc1 (Syndecan-1): listed by Cain 2020, LIANA mouse consensus, OmniPath ligrecextra, Skelly 2018; PMID 9294130, 31543446
Cd44 (CD44 antigen): listed by Cain 2020, LIANA mouse consensus, Skelly 2018
A0A0R4J0I9: listed by OmniPath ligrecextra; PMID 1281473, 7510694, 7989348
A2APM2: listed by OmniPath ligrecextra; PMID 32196115